TERT
Type: protein
Organism: Homo sapiens
Identifier: O14746
Protein name: Telomerase reverse transcriptase

Curated causal relations that act on it:
1. A6/b1 integrin (complex: ITGB1, ITGA6) increases the expression of TERT (indirect).
  Evidence (PMID 18757303; Mus musculus): Recombinant human LN-511 alone was suffi- cient to enable self-renewal of mouse ES cells for up to 169 days (31 passages). Cells cultured on LN-511 maintained expression of pluripotency markers, such as Oct4, Sox2, Tert, UTF1, and Nanog ES cells interacted with LN-511 via β1-integrins, mostly a6b1 and aVb1.
2. Av/b1 integrin (complex: ITGB1, ITGAV) increases the expression of TERT (indirect).
  Evidence (PMID 18757303; Mus musculus): Recombinant human LN-511 alone was suffi- cient to enable self-renewal of mouse ES cells for up to 169 days (31 passages). Cells cultured on LN-511 maintained expression of pluripotency markers, such as Oct4, Sox2, Tert, UTF1, and Nanog ES cells interacted with LN-511 via β1-integrins, mostly a6b1 and aVb1.
3. ACD (Adrenocortical dysplasia protein homolog) up-regulates TERT by binding.
  Evidence (PMID 17237768; Homo sapiens): We find that tpp1 and pot1 form a complex with telomeric dna that increases the activity and processivity of the human telomerase core enzyme.
4. DKC1 (H/ACA ribonucleoprotein complex subunit DKC1) up-regulates the activity of TERT by binding.
  Evidence (PMID 18680434): Dyskerin was recently found to be associated with active human telomerase (34), and mutations in dyskerin or NOP10 or deletion of the H/ACA motif of hTERC result in diminished telomerase activity
5. GAR1 (H/ACA ribonucleoprotein complex subunit 1) up-regulates the activity of TERT by binding.
  Evidence (PMID 18680434): A complex of four proteins (GAR1, NHP2, NOP10, and the putative pseudouridine synthase dyskerin) associates with snoRNAs to form small nucleolar ribonucleoprotein particles (snoRNPs), and the binding of this complex to the H/ACA domain of TERC may have a role in the biogenesis of the telomerase RNP
6. NHP2 (H/ACA ribonucleoprotein complex subunit 2) up-regulates the activity of TERT by binding.
  Evidence (PMID 18680434): A complex of four proteins (GAR1, NHP2, NOP10, and the putative pseudouridine synthase dyskerin) associates with snoRNAs to form small nucleolar ribonucleoprotein particles (snoRNPs), and the binding of this complex to the H/ACA domain of TERC may have a role in the biogenesis of the telomerase RNP
7. NOP10 (H/ACA ribonucleoprotein complex subunit 3) up-regulates the activity of TERT by binding.
  Evidence (PMID 18680434): Dyskerin was recently found to be associated with active human telomerase (34), and mutations in dyskerin or NOP10 or deletion of the H/ACA motif of hTERC result in diminished telomerase activity
8. POT1 (Protection of telomeres protein 1) up-regulates TERT by binding.
  Evidence (PMID 17237768; Homo sapiens): We find that tpp1 and pot1 form a complex with telomeric dna that increases the activity and processivity of the human telomerase core enzyme.
9. SMARCA4 (SWI/SNF-related matrix-associated actin-dependent regulator of chromatin subfamily A member 4) up-regulates TERT by binding.
  Evidence (PMID 19571879; Homo sapiens): Tert activates wnt reporter plasmids in a brg1-dependent manner.
10. AKT (protein family: AKT1, AKT2, AKT3) up-regulates TERT by phosphorylation at Ser227 (GARRRGGsASRSLPL), Ser824 (AVRIRGKsYVQCQGI).
  Evidence (PMID 10224060; Homo sapiens): Akt kinase enhances human telomerase activity through phosphorylation of htert subunit as one of its substrate proteins.
11. AKT1 (RAC-alpha serine/threonine-protein kinase) up-regulates TERT by phosphorylation at Ser227 (GARRRGGsASRSLPL), Ser824 (AVRIRGKsYVQCQGI).
  Evidence (PMID 10224060; Homo sapiens): Akt kinase enhances human telomerase activity through phosphorylation of htert subunit as one of its substrate proteins.
12. CDK1 (Cyclin-dependent kinase 1) up-regulates the activity of TERT by phosphorylation at Thr249 (AAPEPERtPVGQGSW).
  Evidence (PMID 32214089; Homo sapiens, HeLa cell): Here we report that hTERT is phosphorylated at threonine 249 during mitosis by the serine/threonine kinase CDK1.These observations indicate that phosphorylation at threonine 249 regulates hTERT RdRP and contributes to cancer progression in a telomere independent manner.
13. NFX1 (Transcriptional repressor NF-X1) increases the expression of TERT by transcriptional regulation.
  Evidence (PMID 17267499; Homo sapiens): NFX1-123 positively regulated hTERT expression, as its knockdown decreased hTERT mRNA levels and telomerase activity and its overexpression increased telomerase activity. NFX1-123 was found to interact with cytoplasmic poly(A) binding proteins (PABPCs), and together they synergistically augmented expression from the hTERT promoter when activated by HPV16 E6.
  Evidence (PMID 17267499; Homo sapiens): NFX1-123 augments the activation of hTERT expression through interactions with PABPCs
14. MEN1 (Menin) down-regulates TERT (indirect).
  Evidence (PMID 12837246; Homo sapiens): The tumor suppressor menin, is a direct repressor of htert
15. ABL1 (Tyrosine-protein kinase ABL1) down-regulates the activity of TERT by phosphorylation.
  Evidence (PMID 10837221; Homo sapiens): These findings indicate that phosphorylation of hTERT by c-Abl is associated with inhibition of telomerase activity. We also found that c-Abl phosphorylates hTERT and inhibits hTERT activity.
16. DYRK2 (Dual specificity tyrosine-phosphorylation-regulated kinase 2) down-regulates the activity of TERT by phosphorylation.
  Evidence (PMID 23362280; Homo sapiens): Dyrk2 phosphorylates TERT protein, a catalytic subunit of telomerase. In this study, we found that dual-specificity tyrosine-(Y)-phosphorylation-regulated kinase 2 (Dyrk2) negatively regulates telomerase activity.
17. SRC (Proto-oncogene tyrosine-protein kinase Src) down-regulates TERT by phosphorylation at Tyr707 (QDPPPELyFVKVDVT).
  Evidence (PMID 12808100; Homo sapiens): Hydrogen peroxide triggers nuclear export of telomerase reverse transcriptase via src kinase family-dependent phosphorylation of tyrosine 707
18. MKRN1 (E3 ubiquitin-protein ligase makorin-1) destabilizes TERT by polyubiquitination.
  Evidence (PMID 15805468; Homo sapiens, NCI-H1299 cell): MKRN1 functions as an E3 ubiquitin-ligase for hTERT in vitro and in vivo. Furthermore, we have used the yeast two-hybrid method to identify a novel RING finger gene (MKRN1) encoding an E3 ligase that mediates ubiquitination of hTERT. Overexpression of MKRN1 in telomerase-positive cells promotes the degradation of hTERT and decreases telomerase activity and subsequently telomere length.
19. CTCF (Transcriptional repressor CTCF) represses the expression of TERT by transcriptional regulation.
  Evidence (PMID 16326864; Homo sapiens): CTCF binds the proximal exonic region of hTERT and inhibits its transcription
20. SIN3A (Paired amphipathic helix protein Sin3a) represses the expression of TERT by transcriptional regulation (indirect).
  Evidence (PMID 18505829; Homo sapiens): We investigated the mechanism of NFX1-91 repression of the hTERT promoter and demonstrated that NFX1-91 interacts with the corepressor mSin3A/HDAC to maintain the deacetylated status at the hTERT promoter, thus providing a mechanism by which NFX1-91 represses hTERT expression.